Data on one enzyme class from the literature (BRENDA) (part 5 of 6)
Reaction: ATP + pyruvate + HCO3- = ADP + phosphate + oxaloacetate
Substrates and products in Pseudomonas fluorescens: ATP + pyruvate + HCO3- -> ADP + phosphate + oxaloacetate [Milrad de Forchetti 1976]; ATP + pyruvate + HCO3- -> ADP + phosphate + oxaloacetate (ATP in form of MgATP2-) [Milrad de Forchetti 1976]; ATP + pyruvate + HCO3- + H+ -> ADP + phosphate + oxaloacetate [Buch 2008]
Metals and ions in Pseudomonas fluorescens: K+ (monovalent cations activate, NH4+ or K+) [Milrad de Forchetti 1976]; Mg2+ (activates) [Milrad de Forchetti 1976]; NH4+ (monovalent cations activate, NH4+ or K+) [Milrad de Forchetti 1976]
Activators (+) in Pseudomonas fluorescens: acetyl-CoA (no effect) [Milrad de Forchetti 1976]
Inhibitors (-) in Pseudomonas fluorescens: ADP (strong) [Milrad de Forchetti 1976]
KM in Pseudomonas fluorescens: 0.08 mM for ATP (pyruvate, second values 0.21 mM) [Milrad de Forchetti 1976]; 0.21 mM for pyruvate (second value 0.08) [Milrad de Forchetti 1976]; 3.1 mM for HCO3- [Milrad de Forchetti 1976]
Specific activity in Pseudomonas fluorescens: 9.34 µmol/min/mg [Milrad de Forchetti 1976]; 0.008 µmol/min/mg (cells grown on a phosphate-deficient medium TRP, a coupled assay with malate dehydrogenase) [Buch 2008]; 0.03 µmol/min/mg (cells grown on a phosphate-sufficient minimal medium M9, a coupled assay with malate dehydrogenase) [Buch 2008]
Molecular weight in Pseudomonas fluorescens: 300000 Da (gel filtration) [Milrad de Forchetti 1976]
pH optimum in Pseudomonas fluorescens: 7.1 (in presence of MnATP2-) [Milrad de Forchetti 1976]; 9 (in presence of MgATP2-) [Milrad de Forchetti 1976]
Thermal stability in Pseudomonas fluorescens: 46 °C (10 min, 50% loss of activity) [Milrad de Forchetti 1976]
Natural substrates and products in Sinorhizobium meliloti: ATP + pyruvate + HCO3- -> ADP + phosphate + oxaloacetate [Dunn 2001]
Cofactors in Sinorhizobium meliloti: biotin (activity is dependent on biotin availability) [Dunn 2001]
Metals and ions in Sinorhizobium meliloti: KCl (1.6fold stimulation at 20 mM) [Dunn 2001]; MgCl2 (7.5 mM) [Dunn 2001]; MnCl2 (7.5 mM, can partially replace MgCl2) [Dunn 2001]
Activators (+) in Sinorhizobium meliloti: acetyl-CoA (activates, half-maximal activity at 0.23 mM) [Dunn 2001]; propionyl-CoA (activates less efficiently than acetyl-CoA) [Dunn 2001]
Inhibitors (-) in Sinorhizobium meliloti: 2-oxoglutarate (less than 10% inhibition at 5 mM) [Dunn 2001]; ADP (27% inhibition at 5 mM) [Dunn 2001]; L-aspartate (6.4% inhibition at 10 mM) [Dunn 2001]; L-glutamate (less than 10% inhibition at 5 mM) [Dunn 2001]; NaCl (slight inhibition at 20 mM) [Dunn 2001]; oxaloacetate (inhibition below 1 mM) [Dunn 2001]
Ki in Sinorhizobium meliloti: 0.22 mM for oxaloacetate (pH 8) [Dunn 2001]
KM in Sinorhizobium meliloti: 0.26 mM for pyruvate (pH 8) [Dunn 2001]; 0.66 mM for ATP (pH 8) [Dunn 2001]; 5.6 mM for HCO3- (pH 8) [Dunn 2001]
Subunits in Sinorhizobium meliloti: tetramer (4 * 120000, SDS-PAGE) [Dunn 2001]
Molecular weight in Sinorhizobium meliloti: 120000 Da (4 * 120000, SDS-PAGE) [Dunn 2001]; 500000 Da (gel filtration) [Dunn 2001]
Reaction and mechanism in Mammalia: ATP + pyruvate + HCO3- + H+ = ADP + phosphate + oxaloacetate (mechanism) [Jitrapakdee 1999b]
Natural substrates and products in Mammalia: ATP + pyruvate + HCO3- -> ? (the enzyme occupies a strategic position in the intermediary metabolism of numerous tissues. In the gluconeogenic tissues, e.g. liver, kidney, it catalyzes the first step in the synthesis of glucose from pyruvate. During lipogenesis in liver, adipose tissue and mammary gland it participates in the synthesis of acetyl groups and reducing groups for transport from the mitochondria to the cytosol. In yet other tissues it fulfills an anaplerotic function) [Ahmad 1986]; ATP + pyruvate + HCO3- <=> ADP + phosphate + oxaloacetate (role in gluconeogenesis, lipogenesis, biosynthesis of neurotransmitter substances and in glucose-induced insulin secretion by pancreatic islets) [Jitrapakdee 1999b]
Substrates and products in Mammalia: ATP + pyruvate + HCO3- -> ADP + phosphate + oxaloacetate [Ahmad 1986]; ATP + pyruvate + HCO3- <=> ADP + phosphate + oxaloacetate [Jitrapakdee 1999b]
Activators (+) in Mammalia: acetyl-CoA (activation by short-chain derivatives of CoA) [Jitrapakdee 1999b]
Localisation in Mammalia: mitochondrial inner membrane [Jitrapakdee 1999b]
Source tissue in Mammalia: adipose tissue (high activity) [Jitrapakdee 1999b]; adrenal gland (moderate activity) [Jitrapakdee 1999b]; brain (moderate activity) [Jitrapakdee 1999b]; fibroblast (low activity) [Jitrapakdee 1999b]; heart (moderate activity) [Jitrapakdee 1999b]; kidney (high activity) [Jitrapakdee 1999b]; liver (high activity) [Jitrapakdee 1999b]; mammary gland (high activity) [Jitrapakdee 1999b]; pancreas (high activity) [Jitrapakdee 1999b]; white blood cell (low activity) [Jitrapakdee 1999b]
Post-translational modification in Mammalia: side-chain modification (one biotin moiety is covalently attached to the side chain of a lysine residue located near the C-terminus of each protomer) [Jitrapakdee 1999b]
Subunits in Mammalia: tetramer (four identical subunits) [Jitrapakdee 1999b]
Reaction and mechanism in Methanothermobacter thermautotrophicus: ATP + pyruvate + HCO3- + H+ = ADP + phosphate + oxaloacetate (mechanism) [Jitrapakdee 1999b]
Natural substrates and products in Methanothermobacter thermautotrophicus: ATP + pyruvate + HCO3- <=> ADP + phosphate + oxaloacetate [Jitrapakdee 1999b]
Substrates and products in Methanothermobacter thermautotrophicus: ATP + pyruvate + HCO3- -> ADP + phosphate + oxaloacetate [Mukhopadhyay 1998]
Cofactors in Methanothermobacter thermautotrophicus: biotin (activates through biotinylation of apoenzyme to holoenzyme) [Jitrapakdee 1999b]
Metals and ions in Methanothermobacter thermautotrophicus: Co2+ (divalent metal required, Mg2+, Mn2+ or Co2+) [Mukhopadhyay 1998]; Mg2+ (divalent metal required, Mg2+, and with lower efficiency Mn2+ or Co2+) [Mukhopadhyay 1998]; Mn2+ (divalent metal required, Mg2+, Mn2+ or Co2+) [Mukhopadhyay 1998]
Activators (+) in Methanothermobacter thermautotrophicus: acetyl-CoA (not required) [Mukhopadhyay 1998]
Inhibitors (-) in Methanothermobacter thermautotrophicus: 2-oxoglutarate [Mukhopadhyay 1998]; ADP (weak) [Mukhopadhyay 1998]; ATP (at high concentrations) [Mukhopadhyay 1998]; Co2+ (in presence of Mg2+) [Mukhopadhyay 1998]; ITP (weak) [Mukhopadhyay 1998]; L-Asp (no inhibition) [Mukhopadhyay 1998]; Mn2+ (presence of Mg2+) [Mukhopadhyay 1998]; Zn2+ (in presence of Mg2+) [Mukhopadhyay 1998]
Subunits in Methanothermobacter thermautotrophicus: each protomer consists of two polypeptide chains, with alpha and beta subunits arranged in an (alphabeta)4 structure [Jitrapakdee 1999b]
Stability in Methanothermobacter thermautotrophicus: Mg2+ stabilizes [Mukhopadhyay 1998]
Natural substrates and products in Rhodobacter capsulatus: ATP + pyruvate + HCO3- -> ? (enzyme synthesis is induced by pyruvate and repressed by tricarboxylic acid cycle intermediates) [Yakunin 1997]
Substrates and products in Rhodobacter capsulatus: ATP + pyruvate + HCO3- -> ADP + phosphate + oxaloacetate [Modak 1995, Yakunin 1997]
Metals and ions in Rhodobacter capsulatus: Mg2+ (completely dependent on divalent metal ion, Mg2+ or Mn2+) [Modak 1995]; Mn2+ (divalent metal ion required, Mg2+ or Mn2+. Mn2+ inhibits at concentrations above 1.25 mM) [Modak 1995]
Inhibitors (-) in Rhodobacter capsulatus: 2-oxoglutarate [Modak 1995]; ADP [Modak 1995]; Avidin [Modak 1995]; L-Asp [Modak 1995]; Mn2+ (inhibition above 1.25 mM, activation below) [Modak 1995]
pH optimum in Rhodobacter capsulatus: 7 (activated by MnCl2) [Modak 1995]; 8 (activated by Mg2+, at a MgCl2 concentration double that of ATP) [Modak 1995]; 8.5 (activated by Mg2+ equimolar to ATP) [Modak 1995]
Thermal stability in Rhodobacter capsulatus: acetyl-CoA protects against thermal inactivation [Modak 1995]; 20 °C (1 h, 75% inactivation) [Modak 1995]; 50 °C (15 min, complete loss of activity) [Modak 1995]
Stability in Rhodobacter capsulatus: acetyl-CoA protects against thermal denaturation [Modak 1995]
Purification in Rhodobacter capsulatus: rapid dye-ligand affinity chromatography procedure [Modak 1995]
Reaction and mechanism in Aquifex aeolicus: ATP + pyruvate + HCO3- + H+ = ADP + phosphate + oxaloacetate (reaction mechanism, overview) [Jitrapakdee 2008]
Natural substrates and products in Aquifex aeolicus: ATP + pyruvate + HCO3- -> ADP + oxaloacetate + phosphate [Kondo 2004]; ATP + pyruvate + HCO3- -> ADP + phosphate + oxaloacetate (the catalyzed anaplerotic reaction is very important replenishing oxaloacetate withdrawn from the tricarboxylic acid cycle for various pivotal biochemical pathways, overview) [Jitrapakdee 2008]
Substrates and products in Aquifex aeolicus: ATP + pyruvate + HCO3- + H+ -> ADP + phosphate + oxaloacetate [Jitrapakdee 2008]
Cofactors in Aquifex aeolicus: ATP (as MgATP2-, dependent on) [Jitrapakdee 2008]; biotin (dependent on) [Jitrapakdee 2008]
Metals and ions in Aquifex aeolicus: Mg2+ (as MgATP2-) [Jitrapakdee 2008]
Variants in Aquifex aeolicus: a chimeric enzyme mutant, comprising the biotin carboxylase domain of the enzyme from Aquifex aeolicus and the transcarboxylation and BCCP domain from Bacillus thermodenitrificans, shows an activity that is independent of acetyl-CoA, a characteristic of the Aquifex aeolicus enzyme and not the Bacillus thermodentrificans enzyme [Jitrapakdee 2008]
Subunits in Aquifex aeolicus: dimer (1 * 50000 + 1 * 70000) [Kondo 2004]; structure analysis, the enzyme shows the alpha4beta4 form, each subunit is made up of two polypeptide chains, the 55 kDa non-biotinylated subunit alpha, which possesses the biotin carboxylase activity, and the 70 kDa beta subunit, which carries the biotin and also contains the carboxytransferase activity, overview. Dimerization interface structure, overview [Jitrapakdee 2008]; octamer (4 * 55000, about, alpha-subunit, + 4 * 70000, about, beta-subunit) [Jitrapakdee 2008]
Molecular weight in Aquifex aeolicus: 50000 Da (1 * 50000 + 1 * 70000) [Kondo 2004]; 70000 Da (1 * 50000 + 1 * 70000) [Kondo 2004]; 55000 Da (4 * 55000, about, alpha-subunit, + 4 * 70000, about, beta-subunit) [Jitrapakdee 2008]; 70000 Da (4 * 55000, about, alpha-subunit, + 4 * 70000, about, beta-subunit) [Jitrapakdee 2008]
Crystal structure in Aquifex aeolicus: biotin carboxylase subunit [Kondo 2004]
Cloning in Aquifex aeolicus: expression in Escherichia coli JM109 [Kondo 2004]
Substrates and products in Bacillus sp. (in: Bacteria): ATP + pyruvate + HCO3- -> ADP + phosphate + oxaloacetate [Sundaram 1983, Libor 1979, Libor 1978]
Metals and ions in Bacillus sp. (in: Bacteria): Zinc (contains a tightly bound zinc atom per subunit of the tetramer. The metal has a role in catalysis but not apparently in the maintenance of the gross protein structure) [Sundaram 1983]
Activators (+) in Bacillus sp. (in: Bacteria): acetyl-CoA (activates) [Libor 1978]; acetyl-CoA (best activator) [Libor 1978]; acetyl-CoA (in absence of acetyl-CoA the maximal rate of oxaloacetate synthesis is 20% of that obtained in presence of saturating concentrations of acetyl-CoA) [Libor 1978]; acyl-CoA derivatives (activate) [Libor 1978]; methanesulfonyl-CoA (activates) [Libor 1978]
Inhibitors (-) in Bacillus sp. (in: Bacteria): methanesulfonyl-CoA (activation) [Libor 1978]; Trinitrobenzenesulfonate (inactivation of acetyl-CoA dependent activity, no effect on activator-independent activity) [Libor 1978]
KM in Bacillus sp. (in: Bacteria): 16 mM for HCO3- (with saturating concentrations of the activator acetyl-CoA) [Libor 1978]; 400 mM for HCO3- (without acetyl-CoA) [Libor 1978]
Subunits in Bacillus sp. (in: Bacteria): tetramer (4 * 140000-155000, SDS-PAGE after denaturation by carboxylation in 7.5 M urea or in 6 M guanidine HCl, or succinylation in 7.5 M urea) [Libor 1979]
Molecular weight in Bacillus sp. (in: Bacteria): 500000 Da [Sundaram 1983]; 558000 Da (gel filtration) [Libor 1979]
Natural substrates and products in [Bacillus] caldotenax: ATP + pyruvate + HCO3- -> ? (meets anaplerotic and/or biosynthetic needs in metabolism) [Wood 1983]
Substrates and products in [Bacillus] caldotenax: ATP + pyruvate + HCO3- -> ADP + phosphate + oxaloacetate [Wood 1983]
Cofactors in [Bacillus] caldotenax: biotin (enzyme contains biotin) [Wood 1983]; biotin (enzyme contains covalently bound D-biotin) [Wood 1983]
Metals and ions in [Bacillus] caldotenax: Zinc (contains 4 atoms of zinc per molecule) [Wood 1983]
Activators (+) in [Bacillus] caldotenax: acetyl-CoA (allosteric activator. Concentrations eliciting maximal activity are 0.013 mM, 0.042 mM and 0.084 mM at assay temperatures of 45°C, 55°C, and 65°C respectively) [Wood 1983]
Inhibitors (-) in [Bacillus] caldotenax: Avidin (strong) [Wood 1983]; L-Asp [Wood 1983]
Specific activity in [Bacillus] caldotenax: 3.7 µmol/min/mg [Wood 1983]
Subunits in [Bacillus] caldotenax: x * 136000 [Wood 1983]
Molecular weight in [Bacillus] caldotenax: 136000 Da (x * 136000) [Wood 1983]; 537000 Da [Wood 1983]
Thermal stability in [Bacillus] caldotenax: 60 °C (pH 7, half-life: 1 h) [Wood 1983]
Stability in [Bacillus] caldotenax: stable to exposure to 6 M urea for up to 2.5 h at 20°C [Wood 1983]
Natural substrates and products in Leptosphaeria michotii: ATP + pyruvate + HCO3- -> ? (one of the enzymes of the asparagine-pyruvate pathway) [Tozo 1992]
Substrates and products in Leptosphaeria michotii: ATP + pyruvate + HCO3- -> ADP + phosphate + oxaloacetate [Tozo 1992]
Cofactors in Leptosphaeria michotii: biotin (enzyme contains biotin) [Tozo 1992]
KM in Leptosphaeria michotii: 0.2 mM for pyruvate [Tozo 1992]; 0.66 mM for HCO3- [Tozo 1992]
Localisation in Leptosphaeria michotii: cytosol [Tozo 1992]
Subunits in Leptosphaeria michotii: octamer (4 * 60000, biotin containing alpha-subunit, + 4 * 50000, biotin-free beta-subunit) [Tozo 1992]
Molecular weight in Leptosphaeria michotii: 50000 Da (4 * 60000, biotin containing alpha-subunit, + 4 * 50000, biotin-free beta-subunit) [Tozo 1992]; 60000 Da (4 * 60000, biotin containing alpha-subunit, + 4 * 50000, biotin-free beta-subunit) [Tozo 1992]; 420000-440000 Da (gel filtration, native PAGE) [Tozo 1992]
pH optimum in Leptosphaeria michotii: 8-8.5 [Tozo 1992]
pH range in Leptosphaeria michotii: 6.5-12 (active in this range) [Tozo 1992]
Temperature optimum in Leptosphaeria michotii: 30 °C [Tozo 1992]
Temperature range in Leptosphaeria michotii: 18-40 °C (active in this range) [Tozo 1992]
Substrates and products in Emiliania huxleyi: ATP + pyruvate + HCO3- -> ADP + phosphate + oxaloacetate [Tsuji 2012]
Inhibitors (-) in Emiliania huxleyi: 2-oxoglutarate (weak inhibition) [Tsuji 2012]; Avidin [Tsuji 2012]; L-glutamate (weak inhibition) [Tsuji 2012]; L-malate [Tsuji 2012]
IC50 in Emiliania huxleyi: 6 mM for L-malate (pH 8, 30°C) [Tsuji 2012]
KM in Emiliania huxleyi: 0.048 mM for ATP (pH 8, 30°C) [Tsuji 2012]; 0.47 mM for HCO3- (pH 8, 30°C) [Tsuji 2012]; 0.88 mM for pyruvate (pH 8, 30°C) [Tsuji 2012]
Localisation in Emiliania huxleyi: plastid [Tsuji 2012]
Molecular weight in Emiliania huxleyi: 135000 Da (Western blot) [Tsuji 2012]
Cloning in Emiliania huxleyi: expressed in Escherichia coli and Streptomyces lividans as a His-tagged fusion protein. In Streptomyces lividans a functional His-EhPYC1 is expressed [Tsuji 2012]
Purification in Emiliania huxleyi: using Ni-NTA chromatography [Tsuji 2012]
Substrates and products in Aspergillus nidulans: ATP + pyruvate + HCO3- -> ADP + phosphate + oxaloacetate [Osmani 1984, Osmani 1981, Attwood 1995]
Activators (+) in Aspergillus nidulans: acetyl-CoA (activates in presence of either L-Asp or 2-oxoglutarate but does not activate in absence of these dicarboxylic acids. Trinitrobenzenesulfonate causes selective loss of the capacity for activation by acetyl-CoA) [Osmani 1981]; acetyl-CoA [Attwood 1995]
Inhibitors (-) in Aspergillus nidulans: 2-oxoglutarate (L-Asp at low concentrations it enhances the effectiveness of inhibition by 2-oxoglutarate) [Osmani 1984]; L-Asp (enhances the rate of inactivation observed on incubation at 4 C in the presence of 0.5 M KCl. At low concentrations it enhances the effectiveness of inhibition by 2-oxoglutarate) [Osmani 1984]; L-Asp and 2-oxoglutarate occupy distinct regulatory sites on Aspergilus nidulans enzyme [Osmani 1984]; 2-oxoglutarate (competitive with respect to pyruvate and at lower concentrations uncompetitive with respect to HCO3-) [Osmani 1981]; L-Asp (competitive with respect to HCO3-, non-competitive with respect to pyruvate and MgATP2-) [Osmani 1981]
Subunits in Aspergillus nidulans: x * 133000, SDS-PAGE [Osmani 1984]
Molecular weight in Aspergillus nidulans: 133000 Da (x * 133000, SDS-PAGE) [Osmani 1984]
Stability in Aspergillus nidulans: acetyl-CoA stabilizes quarternary structure of the enzyme [Attwood 1995]
Purification in Aspergillus nidulans: partial [Osmani 1981]
Substrates and products in Rhizopus arrhizus: ATP + pyruvate + HCO3- -> ADP + phosphate + oxaloacetate [Osmani 1985]
Activators (+) in Rhizopus arrhizus: acyl-CoA derivatives (long chain acyl CoA is more effective than acetyl-CoA) [Osmani 1985]
Inhibitors (-) in Rhizopus arrhizus: 2-oxoadipate [Osmani 1985]; L-Asn [Osmani 1985]; L-Asp [Osmani 1985]; L-Glu [Osmani 1985]
Localisation in Rhizopus arrhizus: cytosol [Osmani 1985]
Source tissue in Rhizopus arrhizus: mycelium [Osmani 1985]
Subunits in Rhizopus arrhizus: x * 136750, SDS-PAGE [Osmani 1985]
Molecular weight in Rhizopus arrhizus: 136750 Da (x * 136750, SDS-PAGE) [Osmani 1985]
Substrates and products in Schistocerca gregaria: ATP + pyruvate + HCO3- -> ADP + phosphate + oxaloacetate [Rowan 1978]; ATP + pyruvate + HCO3- -> ADP + phosphate + oxaloacetate (ATP in form of MgATP2-) [Rowan 1978]
Activators (+) in Schistocerca gregaria: acetyl-CoA (activates) [Rowan 1978]
Inhibitors (-) in Schistocerca gregaria: insensitive to inhibition by di- and tricarboxylic acids [Rowan 1978]
KM in Schistocerca gregaria: 0.14 mM for ATP [Rowan 1978]; 0.25 mM for pyruvate (pyruvate) [Rowan 1978]; 0.32 mM for ATP [Rowan 1978]; 16.1 mM for HCO3- [Rowan 1978]
Source tissue in Schistocerca gregaria: flight muscle [Rowan 1978]
Purification in Schistocerca gregaria: partial [Rowan 1978]
Natural substrates and products in Corynebacterium glutamicum: ATP + pyruvate + HCO3- -> ? (anaplerotic CO2 fixation) [Peters-Wendisch 1998]; ATP + pyruvate + HCO3- -> ADP + phosphate + oxaloacetate (role of anaplerosis in the central carbon metabolism and amino acid synthesis) [Koffas 2002]; ATP + pyruvate + HCO3- -> ADP + phosphate + oxaloacetate (anaplerotic enzyme for growth on carbohydrates, reaction is a major bottleneck for amino acid production) [Peters-Wendisch 2001]
Substrates and products in Corynebacterium glutamicum: ATP + pyruvate + HCO3- -> ADP + phosphate + oxaloacetate [Peters-Wendisch 1998, Koffas 2002, Peters-Wendisch 2001]
Activators (+) in Corynebacterium glutamicum: acetyl CoA (activates) [Koffas 2002]; Lactate (activates) [Koffas 2002]
Inhibitors (-) in Corynebacterium glutamicum: L-aspartate (activity decreases sharply as the aspartate concentration increases up to 20 mM, beyond that point the activity decreases with a slower effect, 20% remaining activity at 20 mM) [Koffas 2002]
Molecular weight in Corynebacterium glutamicum: 123000 Da (SDS-PAGE) [Peters-Wendisch 2001]
Cloning in Corynebacterium glutamicum: wild-type and mutants without enzyme activity [Peters-Wendisch 2001]
Natural substrates and products in Lactococcus lactis: ATP + pyruvate + HCO3- -> ADP + oxaloacetate + phosphate [Lin 2005, Lin 2004, Sanchez 2005]
Activators (+) in Lactococcus lactis: acetyl-CoA [Lin 2004]
Inhibitors (-) in Lactococcus lactis: cyclic di-3',5'-adenosine monophosphate (compound is bound at the dimer interface of the carboxyltransferase. domain. The aspartate pool in Lactococcus lactis is negatively regulated by cyclic di-3',5'-adenosine monophosphate, and high aspartate levels can be restored by expression of a cyclic di-3',5'-adenosine monophosphate enzyme. Mutations of residues in the binding site can abolish cyclic di-3',5'-adenosine monophosphate inhibition) [Choi 2017]
Variants in Lactococcus lactis: G746A (mutation to corresponding Entercoccus faecalis residue. Mutant shows similar activity as wild-type, mutation reduces inhibition by cyclic di-3',5'-adenosine monophosphate to 40%, compared to 60% for wild-type) [Choi 2017]; Y715T (mutation to correspoinding human residue. Mutant shows similar activity as wild-type, mutation abolishes inhibition by cyclic di-3',5'-adenosine monophosphate) [Choi 2017]
Crystal structure in Lactococcus lactis: in complex with cyclic di-3',5'-adenosine monophosphate [Choi 2017]
Cloning in Lactococcus lactis: expression in Escherichia coli wild-type GJT001 and mutants YBS121 [Lin 2005]; expression in Escherichia coli GJT001, coexpression with pantothenate kinase [Lin 2004]; expression in Escherichia coli mutant SBS110MG [Sanchez 2005]
Reaction and mechanism in Methanobacterium sp. / Methanococcus sp. / Methanosarcina sp.: ATP + pyruvate + HCO3- + H+ = ADP + phosphate + oxaloacetate (reaction mechanism, overview) [Jitrapakdee 2008]
Natural substrates and products in Methanobacterium sp. / Methanococcus sp. / Methanosarcina sp.: ATP + pyruvate + HCO3- + H+ -> ADP + phosphate + oxaloacetate (the catalyzed anaplerotic reaction is very important replenishing oxaloacetate withdrawn from the tricarboxylic acid cycle for various pivotal biochemical pathways, overview) [Jitrapakdee 2008]
Substrates and products in Methanobacterium sp. / Methanococcus sp. / Methanosarcina sp.: ATP + pyruvate + HCO3- + H+ -> ADP + phosphate + oxaloacetate [Jitrapakdee 2008]
Cofactors in Methanobacterium sp. / Methanococcus sp. / Methanosarcina sp.: ATP (as MgATP2-, dependent on) [Jitrapakdee 2008]; biotin (dependent on) [Jitrapakdee 2008]
Metals and ions in Methanobacterium sp. / Methanococcus sp. / Methanosarcina sp.: Mg2+ (as MgATP2-) [Jitrapakdee 2008]
Subunits in Methanobacterium sp. / Methanococcus sp. / Methanosarcina sp.: structure analysis, the enzyme shows the alpha4beta4 form, each subunit is made up of two polypeptide chains, the 55 kDa non-biotinylated subunit alpha, which possesses the biotin carboxylase activity, and the 70 kDa beta subunit, which carries the biotin and also contains the carboxytransferase activity, overview [Jitrapakdee 2008]; octamer (4 * 55000, about, alpha-subunit, + 4 * 70000, about, beta-subunit) [Jitrapakdee 2008]
Molecular weight in Methanobacterium sp. / Methanococcus sp. / Methanosarcina sp.: 55000 Da (4 * 55000, about, alpha-subunit, + 4 * 70000, about, beta-subunit) [Jitrapakdee 2008]; 70000 Da (4 * 55000, about, alpha-subunit, + 4 * 70000, about, beta-subunit) [Jitrapakdee 2008]
Reaction and mechanism in Pseudomonas sp.: ATP + pyruvate + HCO3- + H+ = ADP + phosphate + oxaloacetate (reaction mechanism, overview) [Jitrapakdee 2008]
Natural substrates and products in Pseudomonas sp.: ATP + pyruvate + HCO3- -> ADP + phosphate + oxaloacetate (the catalyzed anaplerotic reaction is very important replenishing oxaloacetate withdrawn from the tricarboxylic acid cycle for various pivotal biochemical pathways, overview) [Jitrapakdee 2008]
Substrates and products in Pseudomonas sp.: ATP + pyruvate + HCO3- + H+ -> ADP + phosphate + oxaloacetate [Jitrapakdee 2008]
Cofactors in Pseudomonas sp.: ATP (as MgATP2-, dependent on) [Jitrapakdee 2008]; biotin (dependent on) [Jitrapakdee 2008]
Metals and ions in Pseudomonas sp.: Mg2+ (as MgATP2-) [Jitrapakdee 2008]
Subunits in Pseudomonas sp.: structure analysis, the enzyme shows the alpha4beta4 form, each subunit is made up of two polypeptide chains, the 55 kDa non-biotinylated subunit alpha, which possesses the biotin carboxylase activity, and the 70 kDa beta subunit, which carries the biotin and also contains the carboxytransferase activity, overview [Jitrapakdee 2008]; octamer (4 * 55000, about, alpha-subunit, + 4 * 70000, about, beta-subunit) [Jitrapakdee 2008]
Molecular weight in Pseudomonas sp.: 55000 Da (4 * 55000, about, alpha-subunit, + 4 * 70000, about, beta-subunit) [Jitrapakdee 2008]; 70000 Da (4 * 55000, about, alpha-subunit, + 4 * 70000, about, beta-subunit) [Jitrapakdee 2008]

Enzyme: EC 6.4.1.1: pyruvate carboxylase.
Protein in Pseudomonas fluorescens: studied in [Milrad de Forchetti 1976]; strain ATCC 13525 [Buch 2008]
Names used in Pseudomonas fluorescens: PYC [Buch 2008]; pyruvate carboxylase [Buch 2008]
Protein in Sinorhizobium meliloti: Rm1021 [Dunn 2001]
Protein in Mammalia: studied in [Ahmad 1986, Jitrapakdee 1999b]
Protein in Methanothermobacter thermautotrophicus: studied in [Mukhopadhyay 1998, Jitrapakdee 1999b]
Protein in Rhodobacter capsulatus: overexpressing strain [Modak 1995, Yakunin 1997]
Protein in Aquifex aeolicus: studied in [Kondo 2004, Jitrapakdee 2008]
Protein in Bacillus sp. (in: Bacteria): thermophilic [Sundaram 1983, Libor 1979, Libor 1978]
Protein in [Bacillus] caldotenax: studied in [Wood 1983]
Protein in Leptosphaeria michotii: studied in [Tozo 1992]
Protein in Emiliania huxleyi: EhPYC (B9X0T8) [Tsuji 2012]
Names used in Emiliania huxleyi: EhPYC1 [Tsuji 2012]
Protein in Aspergillus nidulans: studied in [Osmani 1984, Osmani 1981, Attwood 1995]
Protein in Rhizopus arrhizus: studied in [Osmani 1985]
Protein in Schistocerca gregaria: studied in [Rowan 1978]
Protein in Corynebacterium glutamicum: studied in [Peters-Wendisch 1998, Koffas 2002, Peters-Wendisch 2001]
Names used in Corynebacterium glutamicum: PCx [Peters-Wendisch 2001]
Protein in Lactococcus lactis: studied in [Lin 2005, Lin 2004, Sanchez 2005, Choi 2017]
Names used in Lactococcus lactis: PYC [Lin 2005, Lin 2004, Sanchez 2005]
Protein in Methanobacterium sp. / Methanococcus sp. / Methanosarcina sp.: studied in [Jitrapakdee 2008]
Protein in Pseudomonas sp.: studied in [Jitrapakdee 2008]

References:
[Ahmad 1986] Ahmad, F.; Ahmad, P.M.; Mendez, A. Rat liver pyruvate carboxylase. Purification, detection and quantification of apo and holo forms by immuno-blotting and by an enzyme-linked immunosorbent assay (1986), Biochem. J., 236, 527-533.
[Osmani 1985] Osmani, S.A.; Scrutton, M.C. The sub-cellular localisation and regulatory properties of pyruvate carboxylase from Rhizopus arrhizus (1985), Eur. J. Biochem., 147, 119-128.
[Sundaram 1983] Sundaram, T.K.; Wood, P.H.; Backburn, N.J.; Marsh A.E. Pyruvate carboxylase from a thermophilic Bacillus: effect of depletion of bound metal on catalytic activity and structures (1983), Biochem. Soc. Trans., 11, 740-741.
[Wood 1983] Wood, P.H.; Sundaram, T.K.; Blackburn, N.J.; Marsh, A.E. Isolation and characterization of pyruvate carboxylase from the extremely thermophilic Bacillus caldotenax (1983), Biochem. Soc. Trans., 11, 741-742.
[Osmani 1984] Osmani, S.A.; Mayer, F.; Marston, F.A.O.; Selmes, I.P.; Scrutton, M.C. Pyruvate carboxylase from Aspergillus nidulans. Effects of regulatory modifiers on the structure of the enzyme (1984), Eur. J. Biochem., 139, 509-518.
[Osmani 1981] Osmani, S.A.; Marston, F.A.O.; Selmes, I.P.; Chapman, A.G.; Srutton, M.C. Pyruvate carboxylase from Aspergillus nidulans. Regulatory properties (1981), Eur. J. Biochem., 118, 271-278.
[Libor 1979] Libor, S.; Sundaram, T.K.; Warwick, R.; Chapman, J.A.; Grundy, S.M.W. Pyruvate carboxylase from a thermophilic Bacillus: some molecular characteristics (1979), Biochemistry, 18, 3647-3653.
[Libor 1978] Libor, S.M.; Sundaram, T.K.; Scrutton, M.C. Pyruvate carboxylase from a thermophilic Bacillus (1978), Biochem. J., 169, 543-558.
[Rowan 1978] Rowan, A.N.; Newsholme, E.A.; Scrutton, M.C. Partial purification and some properties of pyruvate carboxylase from the flight muscle of the locust Schistocerca gregaria (1978), Biochim. Biophys. Acta, 522, 270-275.
[Milrad de Forchetti 1976] Milrad de Forchetti, S.R.; Cazzulo, J.J. Some properties of the pyruvate carboxylase from Pseudomonas fluorescens (1976), J. Gen. Microbiol., 93, 75-81.
[Tozo 1992] Tozo, K.; Sejalon-Delmas, N.; Jerebzoff-Quintin, S.; Jerebzoff, S. Pyruvate carboxylase in Leptosphaeria michotii. Isolation, properties, intracellular localization and cyclic variations of its activity in relation to polypeptide level (1992), Physiol. Plant., 86, 484-494.
[Modak 1995] Modak, H.V.; Kelly, D.J. Acetyl-CoA-dependent pyruvate carboxylase from the photosynthetic bacterium Rhodobacter capsulatus: rapid and efficient purification using dye-ligand affinity chromatography (1995), Microbiology, 141, 2619-2628.
[Attwood 1995] Attwood, P.V. The structure and the mechanism of action of pyruvate carboxylase (1995), Int. J. Biochem. Cell Biol., 27, 231-249.
[Mukhopadhyay 1998] Mukhopadhyay, B.; Stoddard, S.F.; Wolfe, R.S. Purification, regulation, and molecular and biochemical characterization of pyruvate carboxylase from Methanobacterium thermoautotrophicum (1998), J. Biol. Chem., 273, 5155-5166.
[Peters-Wendisch 1998] Peters-Wendisch, P.G.; Kreutzer, C.; Kalinowski, J.; Patek, M.; Sahm, H.; Eikmanns, B.J. Pyruvate carboxylase from Corynebacterium glutamicum: characterization, expression and inactivation of the pyc gene (1998), Microbiology, 144, 915-927.
[Yakunin 1997] Yakunin, A.F.; Hallenbeck, P.C. Regulation of synthesis of pyruvate carboxylase in the photosynthetic bacterium Rhodobacter capsulatus (1997), J. Bacteriol., 179, 1460-1468.
[Koffas 2002] Koffas, M.A.; Jung, G.Y.; Aon, J.C.; Stephanopoulos, G. Effect of pyruvate carboxylase overexpression on the physiology of Corynebacterium glutamicum (2002), Appl. Environ. Microbiol., 68, 5422-5428.
[Dunn 2001] Dunn, M.F.; Araiza, G.; Finan, T.M. Cloning and characterization of the pyruvate carboxylase from Sinorhizobium meliloti Rm1021 (2001), Arch. Microbiol., 176, 355-363.
[Jitrapakdee 1999b] Jitrapakdee, S.; Wallace, J.C. Structure, function and regulation of pyruvate carboxylase (1999), Biochem. J., 340, 1-16.
[Peters-Wendisch 2001] Peters-Wendisch, P.G.; Schiel, B.; Wendisch, V.F.; Katsoulidis, E.; Mockel, B.; Sahm, H.; Eikmanns, B.J. Pyruvate carboxylase is a major bottleneck for glutamate and lysine production by Corynebacterium glutamicum (2001), J. Mol. Microbiol. Biotechnol., 3, 295-300.
[Kondo 2004] Kondo, S.; Nakajima, Y.; Sugio, S.; Yong-Biao, J.; Sueda, S.; Kondo, H. Structure of the biotin carboxylase subunit of pyruvate carboxylase from Aquifex aeolicus at 2.2 A resolution (2004), Acta Crystallogr. Sect. D, 60, 486-492.
[Lin 2005] Lin, H.; San, K.Y.; Bennett, G.N. Effect of Sorghum vulgare phosphoenolpyruvate carboxylase and Lactococcus lactis pyruvate carboxylase coexpression on succinate production in mutant strains of Escherichia coli (2005), Appl. Microbiol. Biotechnol., 67, 515-523.
[Lin 2004] Lin, H.; Vadali, R.V.; Bennett, G.N.; San, K.Y. Increasing the acetyl-CoA pool in the presence of overexpressed phosphoenolpyruvate carboxylase or pyruvate carboxylase enhances succinate production in Escherichia coli (2004), Biotechnol. Prog., 20, 1599-1604.
[Sanchez 2005] Sanchez, A.M.; Bennett, G.N.; San, K.Y. Efficient succinic acid production from glucose through overexpression of pyruvate carboxylase in an Escherichia coli alcohol dehydrogenase and lactate dehydrogenase mutant (2005), Biotechnol. Prog., 21, 358-365.
[Jitrapakdee 2008] Jitrapakdee, S.; St Maurice, M.; Rayment, I.; Cleland, W.W.; Wallace, J.C.; Attwood, P.V. Structure, mechanism and regulation of pyruvate carboxylase (2008), Biochem. J., 413, 369-387.
[Buch 2008] Buch, A.; Archana, G.; Naresh Kumar, G. Metabolic channeling of glucose towards gluconate in phosphate-solubilizing Pseudomonas aeruginosa P4 under phosphorus deficiency (2008), Res. Microbiol., 159, 635-642.
[Tsuji 2012] Tsuji, Y.; Suzuki, I.; Shiraiwa, Y. Enzymological evidence for the function of a plastid-located pyruvate carboxylase in the Haptophyte alga Emiliania huxleyi: a novel pathway for the production of C4 compounds (2012), Plant Cell Physiol., 53, 1043-1052.
[Choi 2017] Choi, P.H.; Vu, T.M.N.; Pham, H.T.; Woodward, J.J.; Turner, M.S.; Tong, L. Structural and functional studies of pyruvate carboxylase regulation by cyclic di-AMP in lactic acid bacteria (2017), Proc. Natl. Acad. Sci. USA, 114, E7226-E7235 .